Reaction: UDP-N-acetyl-D-galactosamine + VI2Fuc-nLc6 <=> UDP + G00072
KEGG reaction R06193

Equation
UDP-N-acetyl-D-galactosamine + VI2Fuc-nLc6 <=> UDP + G00072

Pathways
  Glycosphingolipid biosynthesis - lacto and neolacto series (map00601)

Enzymes
  glycoprotein-fucosylgalactoside alpha-N-acetylgalactosaminyltransferase (EC 2.4.1.40)

Orthologs
  histo-blood group ABO system transferase (ABO, K00709): human ABO
